Pathway figure: Pattern recognition receptor signaling and innate immune responses to schistosome infection
Paper: Pattern recognition receptor signaling and innate immune responses to schistosome infection. Nouhoum Dibo, et al. Front Cell Infect Microbiol. 2022;12:1040270. PMC9633954, F2
Automatic matches of the figure's words to Homo sapiens gene names (unchecked): SYK, NLRP3, IL16
Automatic matches of the figure's words to Mus musculus gene names (unchecked): Syk, Nlrp3, Il16

Caption: Inflammasome pathway. Egg antigen triggers the Dectin-2 receptor that couples with the FcRγ chain to activate the Syk kinase pathway, which controls the ROS and potassium efflux dependent manner, NLR inflammasome activation and IL-1β release.
